4-(5-benzo(1,3)dioxol-5-yl-4-pyridin-2-yl-1H-imidazol-2-yl)benzamide (part 15 of 119)
Homo sapiens, Comparative Toxicogenomics Database, MeSH C459179

- [NOG protein co-treated with methylmercuric chloride co-treated with dorsomorphin co-treated with 4-(5-benzo(1,3)dioxol-5-yl-4-pyridin-2-yl-1H-imidazol-2-yl)benzamide] results in increased expression of CCDC169 mRNA (PMID 27188386)
- [NOG protein co-treated with Phenylmercuric Acetate co-treated with dorsomorphin co-treated with 4-(5-benzo(1,3)dioxol-5-yl-4-pyridin-2-yl-1H-imidazol-2-yl)benzamide] results in decreased expression of CCDC171 mRNA (PMID 27188386)
- [NOG protein co-treated with entinostat co-treated with dorsomorphin co-treated with 4-(5-benzo(1,3)dioxol-5-yl-4-pyridin-2-yl-1H-imidazol-2-yl)benzamide] results in decreased expression of CCDC177 mRNA (PMID 27188386)
- [NOG protein co-treated with mercuric bromide co-treated with dorsomorphin co-treated with 4-(5-benzo(1,3)dioxol-5-yl-4-pyridin-2-yl-1H-imidazol-2-yl)benzamide] results in decreased expression of CCDC177 mRNA (PMID 27188386)
- [NOG protein co-treated with Panobinostat co-treated with dorsomorphin co-treated with 4-(5-benzo(1,3)dioxol-5-yl-4-pyridin-2-yl-1H-imidazol-2-yl)benzamide] results in decreased expression of CCDC177 mRNA (PMID 27188386)
- [NOG protein co-treated with p-Chloromercuribenzoic Acid co-treated with dorsomorphin co-treated with 4-(5-benzo(1,3)dioxol-5-yl-4-pyridin-2-yl-1H-imidazol-2-yl)benzamide] results in decreased expression of CCDC177 mRNA (PMID 27188386)
- [NOG protein co-treated with Phenylmercuric Acetate co-treated with dorsomorphin co-treated with 4-(5-benzo(1,3)dioxol-5-yl-4-pyridin-2-yl-1H-imidazol-2-yl)benzamide] results in decreased expression of CCDC177 mRNA (PMID 27188386)
- [NOG protein co-treated with trichostatin A co-treated with dorsomorphin co-treated with 4-(5-benzo(1,3)dioxol-5-yl-4-pyridin-2-yl-1H-imidazol-2-yl)benzamide] results in decreased expression of CCDC177 mRNA (PMID 27188386)
- [NOG protein co-treated with Valproic Acid co-treated with dorsomorphin co-treated with 4-(5-benzo(1,3)dioxol-5-yl-4-pyridin-2-yl-1H-imidazol-2-yl)benzamide] results in decreased expression of CCDC177 mRNA (PMID 27188386)
- [NOG protein co-treated with trichostatin A co-treated with dorsomorphin co-treated with 4-(5-benzo(1,3)dioxol-5-yl-4-pyridin-2-yl-1H-imidazol-2-yl)benzamide] results in decreased expression of CCDC18 mRNA (PMID 27188386)
- [NOG protein co-treated with Phenylmercuric Acetate co-treated with dorsomorphin co-treated with 4-(5-benzo(1,3)dioxol-5-yl-4-pyridin-2-yl-1H-imidazol-2-yl)benzamide] results in decreased expression of CCDC181 mRNA (PMID 27188386)
- [NOG protein co-treated with trichostatin A co-treated with dorsomorphin co-treated with 4-(5-benzo(1,3)dioxol-5-yl-4-pyridin-2-yl-1H-imidazol-2-yl)benzamide] results in decreased expression of CCDC181 mRNA (PMID 27188386)
- [NOG protein co-treated with Phenylmercuric Acetate co-treated with dorsomorphin co-treated with 4-(5-benzo(1,3)dioxol-5-yl-4-pyridin-2-yl-1H-imidazol-2-yl)benzamide] results in decreased expression of CCDC183 mRNA (PMID 27188386)
- [NOG protein co-treated with Valproic Acid co-treated with dorsomorphin co-treated with 4-(5-benzo(1,3)dioxol-5-yl-4-pyridin-2-yl-1H-imidazol-2-yl)benzamide] results in increased expression of CCDC184 mRNA (PMID 27188386)
- [NOG protein co-treated with Valproic Acid co-treated with dorsomorphin co-treated with 4-(5-benzo(1,3)dioxol-5-yl-4-pyridin-2-yl-1H-imidazol-2-yl)benzamide] results in decreased expression of CCDC18-AS1 mRNA (PMID 27188386)
- [NOG protein co-treated with Valproic Acid co-treated with dorsomorphin co-treated with 4-(5-benzo(1,3)dioxol-5-yl-4-pyridin-2-yl-1H-imidazol-2-yl)benzamide] results in decreased expression of CCDC25 mRNA (PMID 27188386)
- [NOG protein co-treated with trichostatin A co-treated with dorsomorphin co-treated with 4-(5-benzo(1,3)dioxol-5-yl-4-pyridin-2-yl-1H-imidazol-2-yl)benzamide] results in increased expression of CCDC3 mRNA (PMID 27188386)
- [NOG protein co-treated with Valproic Acid co-treated with dorsomorphin co-treated with 4-(5-benzo(1,3)dioxol-5-yl-4-pyridin-2-yl-1H-imidazol-2-yl)benzamide] results in increased expression of CCDC3 mRNA (PMID 27188386)
- [NOG protein co-treated with Vorinostat co-treated with dorsomorphin co-treated with 4-(5-benzo(1,3)dioxol-5-yl-4-pyridin-2-yl-1H-imidazol-2-yl)benzamide] results in increased expression of CCDC3 mRNA (PMID 27188386)
- [LDN 193189 co-treated with 4-(5-benzo(1,3)dioxol-5-yl-4-pyridin-2-yl-1H-imidazol-2-yl)benzamide co-treated with FGF2 protein] results in decreased expression of CCDC47 protein (PMID 37664457)
- [NOG protein co-treated with entinostat co-treated with dorsomorphin co-treated with 4-(5-benzo(1,3)dioxol-5-yl-4-pyridin-2-yl-1H-imidazol-2-yl)benzamide] results in decreased expression of CCDC50 mRNA (PMID 27188386)
- [NOG protein co-treated with Phenylmercuric Acetate co-treated with dorsomorphin co-treated with 4-(5-benzo(1,3)dioxol-5-yl-4-pyridin-2-yl-1H-imidazol-2-yl)benzamide] results in increased expression of CCDC50 mRNA (PMID 27188386)
- [NOG protein co-treated with trichostatin A co-treated with dorsomorphin co-treated with 4-(5-benzo(1,3)dioxol-5-yl-4-pyridin-2-yl-1H-imidazol-2-yl)benzamide] results in decreased expression of CCDC50 mRNA (PMID 27188386)
- [NOG protein co-treated with Valproic Acid co-treated with dorsomorphin co-treated with 4-(5-benzo(1,3)dioxol-5-yl-4-pyridin-2-yl-1H-imidazol-2-yl)benzamide] results in decreased expression of CCDC50 mRNA (PMID 27188386)
- [LDN 193189 co-treated with 4-(5-benzo(1,3)dioxol-5-yl-4-pyridin-2-yl-1H-imidazol-2-yl)benzamide co-treated with FGF2 protein] results in decreased expression of CCDC6 protein (PMID 37664457)
- [NOG protein co-treated with Phenylmercuric Acetate co-treated with dorsomorphin co-treated with 4-(5-benzo(1,3)dioxol-5-yl-4-pyridin-2-yl-1H-imidazol-2-yl)benzamide] results in increased expression of CCDC68 mRNA (PMID 27188386)
- [NOG protein co-treated with Valproic Acid co-treated with dorsomorphin co-treated with 4-(5-benzo(1,3)dioxol-5-yl-4-pyridin-2-yl-1H-imidazol-2-yl)benzamide] results in increased expression of CCDC68 mRNA (PMID 27188386)
- [NOG protein co-treated with belinostat co-treated with dorsomorphin co-treated with 4-(5-benzo(1,3)dioxol-5-yl-4-pyridin-2-yl-1H-imidazol-2-yl)benzamide] results in increased expression of CCDC69 mRNA (PMID 27188386)
- [NOG protein co-treated with entinostat co-treated with dorsomorphin co-treated with 4-(5-benzo(1,3)dioxol-5-yl-4-pyridin-2-yl-1H-imidazol-2-yl)benzamide] results in increased expression of CCDC69 mRNA (PMID 27188386)
- [NOG protein co-treated with Panobinostat co-treated with dorsomorphin co-treated with 4-(5-benzo(1,3)dioxol-5-yl-4-pyridin-2-yl-1H-imidazol-2-yl)benzamide] results in increased expression of CCDC69 mRNA (PMID 27188386)
- [NOG protein co-treated with Phenylmercuric Acetate co-treated with dorsomorphin co-treated with 4-(5-benzo(1,3)dioxol-5-yl-4-pyridin-2-yl-1H-imidazol-2-yl)benzamide] results in increased expression of CCDC69 mRNA (PMID 27188386)
- [NOG protein co-treated with Valproic Acid co-treated with dorsomorphin co-treated with 4-(5-benzo(1,3)dioxol-5-yl-4-pyridin-2-yl-1H-imidazol-2-yl)benzamide] results in increased expression of CCDC69 mRNA (PMID 27188386)
- [NOG protein co-treated with Phenylmercuric Acetate co-treated with dorsomorphin co-treated with 4-(5-benzo(1,3)dioxol-5-yl-4-pyridin-2-yl-1H-imidazol-2-yl)benzamide] results in decreased expression of CCDC77 mRNA (PMID 27188386)
- [NOG protein co-treated with entinostat co-treated with dorsomorphin co-treated with 4-(5-benzo(1,3)dioxol-5-yl-4-pyridin-2-yl-1H-imidazol-2-yl)benzamide] results in decreased expression of CCDC80 mRNA (PMID 27188386)
- [NOG protein co-treated with trichostatin A co-treated with dorsomorphin co-treated with 4-(5-benzo(1,3)dioxol-5-yl-4-pyridin-2-yl-1H-imidazol-2-yl)benzamide] results in decreased expression of CCDC80 mRNA (PMID 27188386)
- [NOG protein co-treated with Valproic Acid co-treated with dorsomorphin co-treated with 4-(5-benzo(1,3)dioxol-5-yl-4-pyridin-2-yl-1H-imidazol-2-yl)benzamide] results in decreased expression of CCDC80 mRNA (PMID 27188386)
- [NOG protein co-treated with Phenylmercuric Acetate co-treated with dorsomorphin co-treated with 4-(5-benzo(1,3)dioxol-5-yl-4-pyridin-2-yl-1H-imidazol-2-yl)benzamide] results in increased expression of CCDC85A mRNA (PMID 27188386)
- [LDN 193189 co-treated with 4-(5-benzo(1,3)dioxol-5-yl-4-pyridin-2-yl-1H-imidazol-2-yl)benzamide co-treated with FGF2 protein] results in decreased expression of CCDC86 protein (PMID 37664457)
- [NOG protein co-treated with Phenylmercuric Acetate co-treated with dorsomorphin co-treated with 4-(5-benzo(1,3)dioxol-5-yl-4-pyridin-2-yl-1H-imidazol-2-yl)benzamide] results in decreased expression of CCDC88A mRNA (PMID 27188386)
- [NOG protein co-treated with trichostatin A co-treated with dorsomorphin co-treated with 4-(5-benzo(1,3)dioxol-5-yl-4-pyridin-2-yl-1H-imidazol-2-yl)benzamide] results in decreased expression of CCDC88A mRNA (PMID 27188386)
- [NOG protein co-treated with Valproic Acid co-treated with dorsomorphin co-treated with 4-(5-benzo(1,3)dioxol-5-yl-4-pyridin-2-yl-1H-imidazol-2-yl)benzamide] results in increased expression of CCDC88C mRNA (PMID 27188386)
- [NOG protein co-treated with trichostatin A co-treated with dorsomorphin co-treated with 4-(5-benzo(1,3)dioxol-5-yl-4-pyridin-2-yl-1H-imidazol-2-yl)benzamide] results in increased expression of CCDC91 mRNA (PMID 27188386)
- [NOG protein co-treated with entinostat co-treated with dorsomorphin co-treated with 4-(5-benzo(1,3)dioxol-5-yl-4-pyridin-2-yl-1H-imidazol-2-yl)benzamide] results in decreased expression of CCDC92 mRNA (PMID 27188386)
- [NOG protein co-treated with Phenylmercuric Acetate co-treated with dorsomorphin co-treated with 4-(5-benzo(1,3)dioxol-5-yl-4-pyridin-2-yl-1H-imidazol-2-yl)benzamide] results in decreased expression of CCHCR1 mRNA (PMID 27188386)
- [NOG protein co-treated with Valproic Acid co-treated with dorsomorphin co-treated with 4-(5-benzo(1,3)dioxol-5-yl-4-pyridin-2-yl-1H-imidazol-2-yl)benzamide] results in decreased expression of CCHCR1 mRNA (PMID 27188386)
- [NOG protein co-treated with Valproic Acid co-treated with dorsomorphin co-treated with 4-(5-benzo(1,3)dioxol-5-yl-4-pyridin-2-yl-1H-imidazol-2-yl)benzamide] results in decreased expression of CCK mRNA (PMID 27188386)
- [NOG protein co-treated with Vorinostat co-treated with dorsomorphin co-treated with 4-(5-benzo(1,3)dioxol-5-yl-4-pyridin-2-yl-1H-imidazol-2-yl)benzamide] results in increased expression of CCK mRNA (PMID 27188386)
- [NOG protein co-treated with belinostat co-treated with dorsomorphin co-treated with 4-(5-benzo(1,3)dioxol-5-yl-4-pyridin-2-yl-1H-imidazol-2-yl)benzamide] results in decreased expression of CCKBR mRNA (PMID 27188386)
- [NOG protein co-treated with entinostat co-treated with dorsomorphin co-treated with 4-(5-benzo(1,3)dioxol-5-yl-4-pyridin-2-yl-1H-imidazol-2-yl)benzamide] results in decreased expression of CCKBR mRNA (PMID 27188386)
- [NOG protein co-treated with mercuric bromide co-treated with dorsomorphin co-treated with 4-(5-benzo(1,3)dioxol-5-yl-4-pyridin-2-yl-1H-imidazol-2-yl)benzamide] results in decreased expression of CCKBR mRNA (PMID 27188386)
- [NOG protein co-treated with Panobinostat co-treated with dorsomorphin co-treated with 4-(5-benzo(1,3)dioxol-5-yl-4-pyridin-2-yl-1H-imidazol-2-yl)benzamide] results in decreased expression of CCKBR mRNA (PMID 27188386)
- [NOG protein co-treated with Phenylmercuric Acetate co-treated with dorsomorphin co-treated with 4-(5-benzo(1,3)dioxol-5-yl-4-pyridin-2-yl-1H-imidazol-2-yl)benzamide] results in decreased expression of CCKBR mRNA (PMID 27188386)
- [NOG protein co-treated with trichostatin A co-treated with dorsomorphin co-treated with 4-(5-benzo(1,3)dioxol-5-yl-4-pyridin-2-yl-1H-imidazol-2-yl)benzamide] results in decreased expression of CCKBR mRNA (PMID 27188386)
- [NOG protein co-treated with Valproic Acid co-treated with dorsomorphin co-treated with 4-(5-benzo(1,3)dioxol-5-yl-4-pyridin-2-yl-1H-imidazol-2-yl)benzamide] results in decreased expression of CCKBR mRNA (PMID 27188386)
- [NOG protein co-treated with Vorinostat co-treated with dorsomorphin co-treated with 4-(5-benzo(1,3)dioxol-5-yl-4-pyridin-2-yl-1H-imidazol-2-yl)benzamide] results in decreased expression of CCKBR mRNA (PMID 27188386)
- [NOG protein co-treated with Valproic Acid co-treated with dorsomorphin co-treated with 4-(5-benzo(1,3)dioxol-5-yl-4-pyridin-2-yl-1H-imidazol-2-yl)benzamide] results in decreased expression of CCL2 mRNA (PMID 27188386)
- [NOG protein co-treated with Vorinostat co-treated with dorsomorphin co-treated with 4-(5-benzo(1,3)dioxol-5-yl-4-pyridin-2-yl-1H-imidazol-2-yl)benzamide] results in increased expression of CCL2 mRNA (PMID 27188386)
- [NOG protein co-treated with Vorinostat co-treated with dorsomorphin co-treated with 4-(5-benzo(1,3)dioxol-5-yl-4-pyridin-2-yl-1H-imidazol-2-yl)benzamide] results in increased expression of CCL20 mRNA (PMID 27188386)
- [NOG protein co-treated with belinostat co-treated with dorsomorphin co-treated with 4-(5-benzo(1,3)dioxol-5-yl-4-pyridin-2-yl-1H-imidazol-2-yl)benzamide] results in increased expression of CCL26 mRNA (PMID 27188386)
- [NOG protein co-treated with entinostat co-treated with dorsomorphin co-treated with 4-(5-benzo(1,3)dioxol-5-yl-4-pyridin-2-yl-1H-imidazol-2-yl)benzamide] results in increased expression of CCL26 mRNA (PMID 27188386)
- [NOG protein co-treated with Panobinostat co-treated with dorsomorphin co-treated with 4-(5-benzo(1,3)dioxol-5-yl-4-pyridin-2-yl-1H-imidazol-2-yl)benzamide] results in increased expression of CCL26 mRNA (PMID 27188386)
- [NOG protein co-treated with entinostat co-treated with dorsomorphin co-treated with 4-(5-benzo(1,3)dioxol-5-yl-4-pyridin-2-yl-1H-imidazol-2-yl)benzamide] results in increased expression of CCM2L mRNA (PMID 27188386)
- [NOG protein co-treated with Phenylmercuric Acetate co-treated with dorsomorphin co-treated with 4-(5-benzo(1,3)dioxol-5-yl-4-pyridin-2-yl-1H-imidazol-2-yl)benzamide] results in decreased expression of CCM2L mRNA (PMID 27188386)
- [NOG protein co-treated with trichostatin A co-treated with dorsomorphin co-treated with 4-(5-benzo(1,3)dioxol-5-yl-4-pyridin-2-yl-1H-imidazol-2-yl)benzamide] results in increased expression of CCM2L mRNA (PMID 27188386)
- [NOG protein co-treated with Valproic Acid co-treated with dorsomorphin co-treated with 4-(5-benzo(1,3)dioxol-5-yl-4-pyridin-2-yl-1H-imidazol-2-yl)benzamide] results in increased expression of CCM2L mRNA (PMID 27188386)
- [NOG protein co-treated with Vorinostat co-treated with dorsomorphin co-treated with 4-(5-benzo(1,3)dioxol-5-yl-4-pyridin-2-yl-1H-imidazol-2-yl)benzamide] results in increased expression of CCM2L mRNA (PMID 27188386)
- [NOG protein co-treated with mercuric bromide co-treated with dorsomorphin co-treated with 4-(5-benzo(1,3)dioxol-5-yl-4-pyridin-2-yl-1H-imidazol-2-yl)benzamide] results in increased expression of CCN1 mRNA (PMID 27188386)
- [NOG protein co-treated with p-Chloromercuribenzoic Acid co-treated with dorsomorphin co-treated with 4-(5-benzo(1,3)dioxol-5-yl-4-pyridin-2-yl-1H-imidazol-2-yl)benzamide] results in increased expression of CCN1 mRNA (PMID 27188386)
- [NOG protein co-treated with Phenylmercuric Acetate co-treated with dorsomorphin co-treated with 4-(5-benzo(1,3)dioxol-5-yl-4-pyridin-2-yl-1H-imidazol-2-yl)benzamide] results in increased expression of CCN1 mRNA (PMID 27188386)
- [NOG protein co-treated with Valproic Acid co-treated with dorsomorphin co-treated with 4-(5-benzo(1,3)dioxol-5-yl-4-pyridin-2-yl-1H-imidazol-2-yl)benzamide] results in increased expression of CCN1 mRNA (PMID 27188386)
- [NOG protein co-treated with mercuric bromide co-treated with dorsomorphin co-treated with 4-(5-benzo(1,3)dioxol-5-yl-4-pyridin-2-yl-1H-imidazol-2-yl)benzamide] results in increased expression of CCN2 mRNA (PMID 27188386)
- [NOG protein co-treated with p-Chloromercuribenzoic Acid co-treated with dorsomorphin co-treated with 4-(5-benzo(1,3)dioxol-5-yl-4-pyridin-2-yl-1H-imidazol-2-yl)benzamide] results in increased expression of CCN2 mRNA (PMID 27188386)
- [NOG protein co-treated with Phenylmercuric Acetate co-treated with dorsomorphin co-treated with 4-(5-benzo(1,3)dioxol-5-yl-4-pyridin-2-yl-1H-imidazol-2-yl)benzamide] results in increased expression of CCN2 mRNA (PMID 27188386)
- [NOG protein co-treated with Panobinostat co-treated with dorsomorphin co-treated with 4-(5-benzo(1,3)dioxol-5-yl-4-pyridin-2-yl-1H-imidazol-2-yl)benzamide] results in increased expression of CCN3 mRNA (PMID 27188386)
- [LDN 193189 co-treated with 4-(5-benzo(1,3)dioxol-5-yl-4-pyridin-2-yl-1H-imidazol-2-yl)benzamide co-treated with FGF2 protein] results in decreased expression of CCNB1 protein (PMID 37664457)
- [NOG protein co-treated with Phenylmercuric Acetate co-treated with dorsomorphin co-treated with 4-(5-benzo(1,3)dioxol-5-yl-4-pyridin-2-yl-1H-imidazol-2-yl)benzamide] results in decreased expression of CCNB2 mRNA (PMID 27188386)
- [NOG protein co-treated with entinostat co-treated with dorsomorphin co-treated with 4-(5-benzo(1,3)dioxol-5-yl-4-pyridin-2-yl-1H-imidazol-2-yl)benzamide] results in increased expression of CCND1 mRNA (PMID 27188386)
- [NOG protein co-treated with methylmercuric chloride co-treated with dorsomorphin co-treated with 4-(5-benzo(1,3)dioxol-5-yl-4-pyridin-2-yl-1H-imidazol-2-yl)benzamide] results in increased expression of CCND1 mRNA (PMID 27188386)
- [NOG protein co-treated with trichostatin A co-treated with dorsomorphin co-treated with 4-(5-benzo(1,3)dioxol-5-yl-4-pyridin-2-yl-1H-imidazol-2-yl)benzamide] results in increased expression of CCND1 mRNA (PMID 27188386)
- [NOG protein co-treated with belinostat co-treated with dorsomorphin co-treated with 4-(5-benzo(1,3)dioxol-5-yl-4-pyridin-2-yl-1H-imidazol-2-yl)benzamide] results in decreased expression of CCND2 mRNA (PMID 27188386)
- [NOG protein co-treated with Phenylmercuric Acetate co-treated with dorsomorphin co-treated with 4-(5-benzo(1,3)dioxol-5-yl-4-pyridin-2-yl-1H-imidazol-2-yl)benzamide] results in increased expression of CCND3 mRNA (PMID 27188386)
- [NOG protein co-treated with Valproic Acid co-treated with dorsomorphin co-treated with 4-(5-benzo(1,3)dioxol-5-yl-4-pyridin-2-yl-1H-imidazol-2-yl)benzamide] results in increased expression of CCNE1 mRNA (PMID 27188386)
- [NOG protein co-treated with entinostat co-treated with dorsomorphin co-treated with 4-(5-benzo(1,3)dioxol-5-yl-4-pyridin-2-yl-1H-imidazol-2-yl)benzamide] results in decreased expression of CCNE2 mRNA (PMID 27188386)
- [NOG protein co-treated with trichostatin A co-treated with dorsomorphin co-treated with 4-(5-benzo(1,3)dioxol-5-yl-4-pyridin-2-yl-1H-imidazol-2-yl)benzamide] results in decreased expression of CCNE2 mRNA (PMID 27188386)
- [NOG protein co-treated with Phenylmercuric Acetate co-treated with dorsomorphin co-treated with 4-(5-benzo(1,3)dioxol-5-yl-4-pyridin-2-yl-1H-imidazol-2-yl)benzamide] results in decreased expression of CCNF mRNA (PMID 27188386)
- [NOG protein co-treated with entinostat co-treated with dorsomorphin co-treated with 4-(5-benzo(1,3)dioxol-5-yl-4-pyridin-2-yl-1H-imidazol-2-yl)benzamide] results in decreased expression of CCNG2 mRNA (PMID 27188386)
- [NOG protein co-treated with mercuric bromide co-treated with dorsomorphin co-treated with 4-(5-benzo(1,3)dioxol-5-yl-4-pyridin-2-yl-1H-imidazol-2-yl)benzamide] results in decreased expression of CCNG2 mRNA (PMID 27188386)
- [NOG protein co-treated with Panobinostat co-treated with dorsomorphin co-treated with 4-(5-benzo(1,3)dioxol-5-yl-4-pyridin-2-yl-1H-imidazol-2-yl)benzamide] results in decreased expression of CCNG2 mRNA (PMID 27188386)
- [NOG protein co-treated with p-Chloromercuribenzoic Acid co-treated with dorsomorphin co-treated with 4-(5-benzo(1,3)dioxol-5-yl-4-pyridin-2-yl-1H-imidazol-2-yl)benzamide] results in decreased expression of CCNG2 mRNA (PMID 27188386)
- [NOG protein co-treated with Phenylmercuric Acetate co-treated with dorsomorphin co-treated with 4-(5-benzo(1,3)dioxol-5-yl-4-pyridin-2-yl-1H-imidazol-2-yl)benzamide] results in decreased expression of CCNG2 mRNA (PMID 27188386)
- [NOG protein co-treated with trichostatin A co-treated with dorsomorphin co-treated with 4-(5-benzo(1,3)dioxol-5-yl-4-pyridin-2-yl-1H-imidazol-2-yl)benzamide] results in decreased expression of CCNG2 mRNA (PMID 27188386)
- [NOG protein co-treated with Valproic Acid co-treated with dorsomorphin co-treated with 4-(5-benzo(1,3)dioxol-5-yl-4-pyridin-2-yl-1H-imidazol-2-yl)benzamide] results in decreased expression of CCNG2 mRNA (PMID 27188386)
- [NOG protein co-treated with Valproic Acid co-treated with dorsomorphin co-treated with 4-(5-benzo(1,3)dioxol-5-yl-4-pyridin-2-yl-1H-imidazol-2-yl)benzamide] results in decreased expression of CCNI mRNA (PMID 27188386)
- [NOG protein co-treated with entinostat co-treated with dorsomorphin co-treated with 4-(5-benzo(1,3)dioxol-5-yl-4-pyridin-2-yl-1H-imidazol-2-yl)benzamide] results in decreased expression of CCNT2 mRNA (PMID 27188386)
- [NOG protein co-treated with Panobinostat co-treated with dorsomorphin co-treated with 4-(5-benzo(1,3)dioxol-5-yl-4-pyridin-2-yl-1H-imidazol-2-yl)benzamide] results in decreased expression of CCNT2 mRNA (PMID 27188386)
- [NOG protein co-treated with p-Chloromercuribenzoic Acid co-treated with dorsomorphin co-treated with 4-(5-benzo(1,3)dioxol-5-yl-4-pyridin-2-yl-1H-imidazol-2-yl)benzamide] results in decreased expression of CCNT2 mRNA (PMID 27188386)
- [NOG protein co-treated with Phenylmercuric Acetate co-treated with dorsomorphin co-treated with 4-(5-benzo(1,3)dioxol-5-yl-4-pyridin-2-yl-1H-imidazol-2-yl)benzamide] results in decreased expression of CCNT2 mRNA (PMID 27188386)
- [NOG protein co-treated with trichostatin A co-treated with dorsomorphin co-treated with 4-(5-benzo(1,3)dioxol-5-yl-4-pyridin-2-yl-1H-imidazol-2-yl)benzamide] results in decreased expression of CCNT2 mRNA (PMID 27188386)
- [NOG protein co-treated with Valproic Acid co-treated with dorsomorphin co-treated with 4-(5-benzo(1,3)dioxol-5-yl-4-pyridin-2-yl-1H-imidazol-2-yl)benzamide] results in decreased expression of CCNT2 mRNA (PMID 27188386)
- [NOG protein co-treated with Valproic Acid co-treated with dorsomorphin co-treated with 4-(5-benzo(1,3)dioxol-5-yl-4-pyridin-2-yl-1H-imidazol-2-yl)benzamide] results in decreased expression of CCNY mRNA (PMID 27188386)
- [NOG protein co-treated with Phenylmercuric Acetate co-treated with dorsomorphin co-treated with 4-(5-benzo(1,3)dioxol-5-yl-4-pyridin-2-yl-1H-imidazol-2-yl)benzamide] results in decreased expression of CCNYL1 mRNA (PMID 27188386)
- [NOG protein co-treated with trichostatin A co-treated with dorsomorphin co-treated with 4-(5-benzo(1,3)dioxol-5-yl-4-pyridin-2-yl-1H-imidazol-2-yl)benzamide] results in decreased expression of CCNYL1 mRNA (PMID 27188386)
- [NOG protein co-treated with Valproic Acid co-treated with dorsomorphin co-treated with 4-(5-benzo(1,3)dioxol-5-yl-4-pyridin-2-yl-1H-imidazol-2-yl)benzamide] results in increased expression of CCR1 mRNA (PMID 27188386)
- [NOG protein co-treated with Valproic Acid co-treated with dorsomorphin co-treated with 4-(5-benzo(1,3)dioxol-5-yl-4-pyridin-2-yl-1H-imidazol-2-yl)benzamide] results in increased expression of CCSER1 mRNA (PMID 27188386)
- [LDN 193189 co-treated with 4-(5-benzo(1,3)dioxol-5-yl-4-pyridin-2-yl-1H-imidazol-2-yl)benzamide co-treated with FGF2 protein] results in decreased expression of CCT2 protein (PMID 37664457)
- [LDN 193189 co-treated with 4-(5-benzo(1,3)dioxol-5-yl-4-pyridin-2-yl-1H-imidazol-2-yl)benzamide co-treated with FGF2 protein] results in decreased expression of CCT4 protein (PMID 37664457)
- [NOG protein co-treated with Valproic Acid co-treated with dorsomorphin co-treated with 4-(5-benzo(1,3)dioxol-5-yl-4-pyridin-2-yl-1H-imidazol-2-yl)benzamide] results in decreased expression of CCZ1B mRNA (PMID 27188386)
- [NOG protein co-treated with entinostat co-treated with dorsomorphin co-treated with 4-(5-benzo(1,3)dioxol-5-yl-4-pyridin-2-yl-1H-imidazol-2-yl)benzamide] results in increased expression of CD109 mRNA (PMID 27188386)
- [NOG protein co-treated with Valproic Acid co-treated with dorsomorphin co-treated with 4-(5-benzo(1,3)dioxol-5-yl-4-pyridin-2-yl-1H-imidazol-2-yl)benzamide] results in increased expression of CD109 mRNA (PMID 27188386)
- [NOG protein co-treated with methylmercuric chloride co-treated with dorsomorphin co-treated with 4-(5-benzo(1,3)dioxol-5-yl-4-pyridin-2-yl-1H-imidazol-2-yl)benzamide] results in increased expression of CD164 mRNA (PMID 27188386)
- [NOG protein co-treated with Phenylmercuric Acetate co-treated with dorsomorphin co-treated with 4-(5-benzo(1,3)dioxol-5-yl-4-pyridin-2-yl-1H-imidazol-2-yl)benzamide] results in increased expression of CD164 mRNA (PMID 27188386)
- [NOG protein co-treated with entinostat co-treated with dorsomorphin co-treated with 4-(5-benzo(1,3)dioxol-5-yl-4-pyridin-2-yl-1H-imidazol-2-yl)benzamide] results in increased expression of CD19 mRNA (PMID 27188386)
- [NOG protein co-treated with Phenylmercuric Acetate co-treated with dorsomorphin co-treated with 4-(5-benzo(1,3)dioxol-5-yl-4-pyridin-2-yl-1H-imidazol-2-yl)benzamide] results in decreased expression of CD200 mRNA (PMID 27188386)
- [NOG protein co-treated with Valproic Acid co-treated with dorsomorphin co-treated with 4-(5-benzo(1,3)dioxol-5-yl-4-pyridin-2-yl-1H-imidazol-2-yl)benzamide] results in decreased expression of CD200 mRNA (PMID 27188386)
- [NOG protein co-treated with belinostat co-treated with dorsomorphin co-treated with 4-(5-benzo(1,3)dioxol-5-yl-4-pyridin-2-yl-1H-imidazol-2-yl)benzamide] results in increased expression of CD24 mRNA (PMID 27188386)
- [NOG protein co-treated with entinostat co-treated with dorsomorphin co-treated with 4-(5-benzo(1,3)dioxol-5-yl-4-pyridin-2-yl-1H-imidazol-2-yl)benzamide] results in increased expression of CD24 mRNA (PMID 27188386)
- [NOG protein co-treated with methylmercuric chloride co-treated with dorsomorphin co-treated with 4-(5-benzo(1,3)dioxol-5-yl-4-pyridin-2-yl-1H-imidazol-2-yl)benzamide] results in increased expression of CD24 mRNA (PMID 27188386)
- [NOG protein co-treated with Panobinostat co-treated with dorsomorphin co-treated with 4-(5-benzo(1,3)dioxol-5-yl-4-pyridin-2-yl-1H-imidazol-2-yl)benzamide] results in increased expression of CD24 mRNA (PMID 27188386)
- [NOG protein co-treated with trichostatin A co-treated with dorsomorphin co-treated with 4-(5-benzo(1,3)dioxol-5-yl-4-pyridin-2-yl-1H-imidazol-2-yl)benzamide] results in increased expression of CD24 mRNA (PMID 27188386)
- [NOG protein co-treated with Valproic Acid co-treated with dorsomorphin co-treated with 4-(5-benzo(1,3)dioxol-5-yl-4-pyridin-2-yl-1H-imidazol-2-yl)benzamide] results in increased expression of CD24 mRNA (PMID 27188386)
- [NOG protein co-treated with Valproic Acid co-treated with dorsomorphin co-treated with 4-(5-benzo(1,3)dioxol-5-yl-4-pyridin-2-yl-1H-imidazol-2-yl)benzamide] results in increased expression of CD274 mRNA (PMID 27188386)
- [LDN 193189 co-treated with 4-(5-benzo(1,3)dioxol-5-yl-4-pyridin-2-yl-1H-imidazol-2-yl)benzamide co-treated with FGF2 protein] results in increased expression of CD276 protein (PMID 37664457)
- [LDN 193189 co-treated with 4-(5-benzo(1,3)dioxol-5-yl-4-pyridin-2-yl-1H-imidazol-2-yl)benzamide co-treated with FGF2 protein] results in decreased expression of CD2AP protein (PMID 37664457)
- [LDN 193189 co-treated with 4-(5-benzo(1,3)dioxol-5-yl-4-pyridin-2-yl-1H-imidazol-2-yl)benzamide co-treated with FGF2 protein] results in increased expression of CD2BP2 protein (PMID 37664457)
- [NOG protein co-treated with Valproic Acid co-treated with dorsomorphin co-treated with 4-(5-benzo(1,3)dioxol-5-yl-4-pyridin-2-yl-1H-imidazol-2-yl)benzamide] results in increased expression of CD302 mRNA (PMID 27188386)
- [NOG protein co-treated with Phenylmercuric Acetate co-treated with dorsomorphin co-treated with 4-(5-benzo(1,3)dioxol-5-yl-4-pyridin-2-yl-1H-imidazol-2-yl)benzamide] results in increased expression of CD3D mRNA (PMID 27188386)
- [NOG protein co-treated with mercuric bromide co-treated with dorsomorphin co-treated with 4-(5-benzo(1,3)dioxol-5-yl-4-pyridin-2-yl-1H-imidazol-2-yl)benzamide] results in decreased expression of CD40 mRNA (PMID 27188386)
- [NOG protein co-treated with Phenylmercuric Acetate co-treated with dorsomorphin co-treated with 4-(5-benzo(1,3)dioxol-5-yl-4-pyridin-2-yl-1H-imidazol-2-yl)benzamide] results in decreased expression of CD40 mRNA (PMID 27188386)
- [NOG protein co-treated with entinostat co-treated with dorsomorphin co-treated with 4-(5-benzo(1,3)dioxol-5-yl-4-pyridin-2-yl-1H-imidazol-2-yl)benzamide] results in increased expression of CD44 mRNA (PMID 27188386)
- [NOG protein co-treated with mercuric bromide co-treated with dorsomorphin co-treated with 4-(5-benzo(1,3)dioxol-5-yl-4-pyridin-2-yl-1H-imidazol-2-yl)benzamide] results in increased expression of CD44 mRNA (PMID 27188386)
- [NOG protein co-treated with Panobinostat co-treated with dorsomorphin co-treated with 4-(5-benzo(1,3)dioxol-5-yl-4-pyridin-2-yl-1H-imidazol-2-yl)benzamide] results in increased expression of CD44 mRNA (PMID 27188386)
- [NOG protein co-treated with Phenylmercuric Acetate co-treated with dorsomorphin co-treated with 4-(5-benzo(1,3)dioxol-5-yl-4-pyridin-2-yl-1H-imidazol-2-yl)benzamide] results in increased expression of CD44 mRNA (PMID 27188386)
- [NOG protein co-treated with Valproic Acid co-treated with dorsomorphin co-treated with 4-(5-benzo(1,3)dioxol-5-yl-4-pyridin-2-yl-1H-imidazol-2-yl)benzamide] results in increased expression of CD44 mRNA (PMID 27188386)
- [NOG protein co-treated with Valproic Acid co-treated with dorsomorphin co-treated with 4-(5-benzo(1,3)dioxol-5-yl-4-pyridin-2-yl-1H-imidazol-2-yl)benzamide] results in decreased expression of CD46 mRNA (PMID 27188386)
